TTTY13 (Homo sapiens): relations recorded in Comparative Toxicogenomics Database

TTTY13 is affected by Resveratrol [PMID 23557933]; benzene-1,2,4-triol [PMID 24530881].